Organism: Homo sapiens
Source: UniProt keyword, keyword

Members (111):
1. ABCA4, ABHD12, ADGRV1, AGBL5, AHR, ARHGEF18, ARL6, ARSG, BBS2, BEST1, CA4, CC2D2A, CDH23, CERKL, CFAP418, CIB2, CLCC1, CLRN1, CNGA1, CNGB1, CRB1, CRB2, CRX, CWC27, DHDDS, DHX38, ESPN, EXOSC2, EYS, FAM161A, FLVCR1, FSCN2, GUCA1B, HARS1, HGSNAT, HK1, HKDC1, IDH3A, IDH3B, IFT140, IFT172, IFT43, IMPDH1, IMPG1, IMPG2, KIAA1549, KIF3B, KIZ, KLHL7, MAK
2. MERTK, MFRP, MT-ATP6, MYO7A, NEK2, NR2E3, NRL, OFD1, PCARE, PCDH15, PDE6A, PDE6B, PDE6G, PDZD7, PEX7, PHYH, PNPLA6, POMGNT1, PRCD, PROM1, PRPF3, PRPF31, PRPF4, PRPF6, PRPF8, PRPH2, PRPS1, RAX2, RBP3, RDH12, REEP6, RGR, RHO, ROM1, RP1, RP1L1, RP2, RP9, RPE65, RPGR, SAG, SAMD11, SCAPER, SEMA4A, SLC4A4, SLC7A14, SNRNP200, SPATA7, TMEM216, TMEM67
3. TOPORS, TRNT1, TTC8, TULP1, USH1C, USH1G, USH2A, VWA8, WHRN, ZNF408, ZNF513

Category: Retinitis pigmentosa